# GP5
Organism: Homo sapiens
Identifier: P40197
Protein name: Platelet glycoprotein V

Regulation collected from pathway and interaction resources:
F11 (Coagulation factor XI) acts on GP5 [Cellinker; PMID 19286885]
F12 (Coagulation factor XII) activates GP5 [Cellinker, Wang; PMID 19286885]
F2 (Prothrombin) activates GP5 [HPRD, Wang; PMID 9129030]
THBS1 (Thrombospondin-1) acts on GP5 [Cellinker; PMID 19286885]
VWF (von Willebrand factor) activates GP5 [Cellinker, Wang; PMID 9268316]
E2F4 (Transcription factor E2F4) regulates transcription of GP5 [HTRIdb; PMID 17531812]
Transcription factors without a cited paper, each induces transcription of GP5: ETS1 [PAZAR, TFactS, TRRD, DoRothEA confidence A]
Binding partners, no direction known: GP1BA [HPRD, Wang; PMID 1730602]

Intercellular roles and location: adhesion, cell adhesion, cell surface, intracellular, matrix adhesion, plasma membrane, plasma membrane transmembrane, receptor, transmembrane, transmembrane predicted